Gene list: NISHIMURA_AHG2-1_DN
Species: Arabidopsis thaliana
Database: PlantGSEA
Description: Down-regulated in ahg2-1 (log2 < -1 or log2 >1) (Table S1 PubmedID:19892832)

ABA and salicylic acid (SA) are believed to act antagonistically. We previously reported that an ABA-hypersensitive mutant ahg2-1, which had reduced expression of poly(A)-specific ribonuclease (PARN), exhibited pleiotropic phenotypes including unique enhanced ABA- and SA-sensitive phenotypes. In this study, we characterized the increased SA-sensitive phenotype of this mutant in detail and addressed its relationship with ABA-related and dwarf phenotypes. We found that the ahg2-1 mutant had a high endogenous SA level and an elevated resistance to bacterial pathogens. Double mutant analyses showed that Arabidopsis plants defective in the SA signaling pathway (npr1 and pad4 mutants and nahG transgenic plants) could suppress neither the ABA hypersensitivity nor the dwarf phenotypes. These results indicate that ABA-related, SA-related and dwarf phenotypes of the ahg2-1 mutant are independent of each other. To obtain more insight into the molecular basis of the effect of ahg2-1, microarray analyses were conducted not only for ahg2-1 but also for ahg2sid2 or ahg2abi1 so as to reduce the secondary effects of SA or ABA. The resulting Data indicate that ahg2-1 has a unique gene expression profile, consistent with the novel phenotype of this mutant. Detailed comparison of the expression profiles of up- or down-regulated genes implied that ahg2-1 somehow affects mitochondrial function. Our Data suggest that a partial loss of PARN activity affects ABA, SA and mitochondrial function independently, and that the regulation of mRNA levels is deeply implicated in diverse cellular functions
Authors: Liming Lai and Xijin Ge
Collection: Literature

Genes (217):
HRS1, AT3G59480, HAI1, GSTF14, ALMT1, AT4G12500, GH9C1, CNGC14, AT5G22460, PRX52, IRX3, AT3G25790, AT1G10340, AT2G22510, AT1G05250, GXM2, COW1, XTH14, VGD1, AT3G14280, HAI2, AT4G22470, AT2G44370, AT2G39040, AT2G17740,
AT4G01700, AT1G26390, AT3G02480, AT1G22480, CYP71B22, sks13, TUA5, NEET, AT3G49960, AT1G62510, APK4, NAC074, RAP2.11, AT3G13840, AT5G45310, AT2G36690, ENODL1, AT4G33720, AT3G13760, ZF1, ADF8, MRN1, RHS12, MOP10, AT1G80170,
MLO12, DSEL, AT3G59845, CYP96A15, AT2G37870, E12A11, PER64, CYP706A7, PTR3, CYP82C2, CRK14, AT5G07410, ATL8, AT1G59218, AGP30, XTH12, AT4G09420, AT2G33830, AT1G05240, RALFL9, AT4G26010, AT5G04120, AT2G47540, LTI65, AT5G37540,
PPME1, UMAMIT17, EGY3, LEA4-5, CBL8, TIP2;3, AT3G14040, AT1G24320, PIP2;4, EXPA7, EXO70H1, APS4, AT4G15680, AT2G01580, ADF11, AT5G62340, AIRP2, AT4G39675, AT1G58848, BXL2, PRP3, PSK2, AT5G45880, AT5G10770, XTH33,
WCRKC1, AGP22, AT3G28750, AT3G18250, XTH13, CEP1, SAG12, AT5G47000, AT3G24460, BAS, SHV2, ATPMEPCRD, XTH19, RHS19, FLA12, AT1G75590, AT1G30870, AT5G17410, AT3G22060, AT3G28830, FRK1, AT1G26380, AT5G46900, AT5G04960, AT3G06390,
RAB18, DGR1, SBT4.12, AT2G43620, SNRK2.9, DAA1, PMT6, AT2G28780, MIOX2, AT5G12940, AT2G03200, AT1G10770, AT3G13700, AT4G33730, BIA1, AT4G12490, AT3G57540, AT1G02810, GH9B5, BGLU17, FBA7, SLAH1, AT3G49160, AT3G26460, AT1G53540,
AT3G62280, ENODL18, EARLI1, QQS, AT4G07820, LAC12, AT3G62950, AT1G76800, MES18, AT1G19900, AT4G30170, AT3G54580, PGA4, AT3G07850, AT2G47050, AT2G41190, AT1G65500, AGP3, TSPO, AT2G39400, AGP23, AT4G30670, IOS1, PORA, Fes1B,
AGP6, PRA1.F4, AT1G34510, AT4G26220, LTP4, AT1G57590, MLO15, AT4G13800, AT3G46280, CYP82C4, LEA7, PP2-A13, FBA5, AT1G51890, MES1, RHS13, SAG29, EXPA18, AT1G51920, AT1G19530, CSLA14, ASPGB1, AT3G07820, AT4G20230, XTR6,
AT2G45750, AT1G34040, EXT10, AT5G37970, AT1G26410, ABCF2, AT3G47040, AT3G01270, SKOR, AT5G39580, AT5G14090, HRGP1, AT5G43520, RHS18, AT3G13672, XTH18, XTH17
